A compound

## Properties
Formula: C8H12O7
Exact mass: 220.0583
Mol weight: 220.18

## Reactions
this compound + NAD+ <=> 2-Oxopimelate + CO2 + NADH + H+ (R08214, EC 1.1.1.-)
(R)-(Homo)2-citrate <=> this compound (R10391, EC 4.2.1.114)
cis-(Homo)2-aconitate + H2O <=> this compound (R10393, EC 4.2.1.114)

## Pathways
Methane metabolism (map00680)
Metabolic pathways (map01100)
Microbial metabolism in diverse environments (map01120)
2-Oxocarboxylic acid metabolism (map01210)
Biosynthesis of cofactors (map01240)

## Modules
2-Oxocarboxylic acid chain extension, 2-oxoglutarate => 2-oxoadipate => 2-oxopimelate => 2-oxosuberate (M00608)

This compound is (-)-threo-Iso(homo)2-citrate.
KEGG compound C16597
Also called: (-)-threo-1-Hydroxy-1,2,5-pentanetricarboxylic acid; 1-Hydroxypentane-1,2,5-tricarboxylate; threo-(Homo)2-isocitrate

## Cross-references
PubChem: 51090924
NIKKAJI: J2.804.050D
